MetaCyc pathway: L-tyrosine biosynthesis II

3 reactions in ModelSEED biochemistry, ordered through shared intermediates.

1. rxn00526 | L-arogenate:NADP+ oxidoreductase | NADP + Pretyrosine => NADPH + CO2 + L-Tyrosine | EC 1.3.1.78, 1.3.1.79
2. rxn01256 | Chorismate pyruvatemutase | Chorismate => Prephenate | EC 5.4.99.5
3. rxn05036 | L-arogenate:2-oxoglutarate aminotransferase | 2-Oxoglutarate + Pretyrosine <=> L-Glutamate + Prephenate | EC 2.6.1.79; dG'0 -2.0 +/- 0.5 kcal/mol (eQuilibrator)

Classes: L-tyrosine Biosynthesis; Proteinogenic Amino Acid Biosynthesis; Amino Acid Biosynthesis

Contained in: superpathway of L-phenylalanine and L-tyrosine biosynthesis